# 11-deoxycorticosterone
Type: small molecule
Organism: Homo sapiens
Identifier: CHEBI:16973

Targets:
1. 11-deoxycorticosterone (small molecule) up-regulates the activity of NR3C1 by chemical activation. PMID 8282004
2. 11-deoxycorticosterone (small molecule) up-regulates the activity of NR3C2 by chemical activation. PMID 8282004
3. 11-deoxycorticosterone (small molecule) up-regulates the quantity of corticosterone (small molecule) as its precursor. PMID 33117906